EC 1.1.1.300: NADP-retinol dehydrogenase (BRENDA) (part 4 of 4)
Reaction: retinol + NADP+ = retinal + NADPH + H+

Protein in Bacillus cereus: studied in [Hong 2016]
Substrates and products in Bacillus cereus: no activity with 9-cis-retinal and 13-cis-retinal [Hong 2016]; retinal + NAD+ -> retinoic acid + NADH + H+ [Hong 2016]; retinal + NADPH + H+ -> retinol + NADP+ [Hong 2016]; retinol + NADP+ -> retinal + NADPH + H+ [Hong 2016]
Cofactors in Bacillus cereus: NAD+ [Hong 2016]; NADH [Hong 2016]; NADP+ [Hong 2016]; NADPH [Hong 2016]
KM in Bacillus cereus: 0.004 mM for NAD+ (at pH 7.0 and 37°C) [Hong 2016]; 0.0042 mM for NADP+ (at pH 7.0 and 37°C) [Hong 2016]; 0.007 mM for retinal (with NAD+ as cosubstrate, at pH 7.0 and 37°C) [Hong 2016]; 0.04 mM for NADPH (at pH 7.0 and 37°C) [Hong 2016]; 0.13 mM for retinal (with NADPH as cosubstrate, at pH 7.0 and 37°C) [Hong 2016]
kcat in Bacillus cereus: 0.00055 s-1 for NADPH (at pH 7.0 and 37°C) [Hong 2016]; 0.0017 s-1 for NAD+ (at pH 7.0 and 37°C) [Hong 2016]; 0.0018 s-1 for NADP+ (at pH 7.0 and 37°C) [Hong 2016]; 0.002 s-1 for retinal (with NADPH as cosubstrate, at pH 7.0 and 37°C) [Hong 2016]; 0.0047 s-1 for retinal (with NAD+ as cosubstrate, at pH 7.0 and 37°C) [Hong 2016]
kcat/KM in Bacillus cereus: 0.014 mM-1 s-1 for NADPH (at pH 7.0 and 37°C) [Hong 2016]; 0.015 mM-1 s-1 for retinal (with NADPH as cosubstrate, at pH 7.0 and 37°C) [Hong 2016]; 0.417 mM-1 s-1 for NAD+ (at pH 7.0 and 37°C) [Hong 2016]; 0.433 mM-1 s-1 for NADP+ (at pH 7.0 and 37°C) [Hong 2016]; 0.667 mM-1 s-1 for retinal (with NAD+ as cosubstrate, at pH 7.0 and 37°C) [Hong 2016]
Specific activity in Bacillus cereus: 0.012 µmol/min/mg (mutant enzyme C300S, with retinal and NADPH as substrates, at pH 7.0 and 37°C) [Hong 2016]; 0.0386 µmol/min/mg (mutant enzyme C300S, with retinal and NAD+ as substrates, at pH 7.0 and 37°C) [Hong 2016]; 0.068 µmol/min/mg (mutant enzyme C300A, with retinal and NADPH as substrates, at pH 7.0 and 37°C) [Hong 2016]; 0.08 µmol/min/mg (mutant enzyme E266A, with retinal and NADPH as substrates, at pH 7.0 and 37°C) [Hong 2016]; 0.136 µmol/min/mg (wild type enzyme, with retinal and NADPH as substrates, at pH 7.0 and 37°C) [Hong 2016]; 0.26 µmol/min/mg (mutant enzyme E457V, with retinal and NADPH as substrates, at pH 7.0 and 37°C) [Hong 2016]; 0.408 µmol/min/mg (mutant enzyme E194S, with retinal and NADPH as substrates, at pH 7.0 and 37°C) [Hong 2016]; 0.461 µmol/min/mg (wild type enzyme, with retinal and NAD+ as substrates, at pH 7.0 and 37°C) [Hong 2016]; 0.493 µmol/min/mg (mutant enzyme E194S, with retinal and NAD+ as substrates, at pH 7.0 and 37°C) [Hong 2016]; 2.536 µmol/min/mg (mutant enzyme E457V, with retinal and NAD+ as substrates, at pH 7.0 and 37°C) [Hong 2016]
Variants in Bacillus cereus: C300A (the mutant shows no oxidation activity) [Hong 2016]; C300S (the mutant shows reduced catalytic efficiency for the oxidation and reduction of all-trans-retinal compared to the wild-type enzyme) [Hong 2016]; E194S (the mutant shows 15fold higher catalytic efficiency for the reduction of all-trans-retinal than the wild-type enzyme) [Hong 2016]; E266A (the mutant shows no oxidation activity) [Hong 2016]; E457V (the mutant shows 7.5fold higher catalytic efficiency for the reduction of all-trans-retinal than the wild-type enzyme) [Hong 2016]
Cloning in Bacillus cereus: expressed in Escherichia coli ER2566 cells [Hong 2016]
Purification in Bacillus cereus: Sephacryl S-300 gel filtration [Hong 2016]
Names used in Bacillus cereus: aldehyde dehydrogenase [Hong 2016]; ALDH [Hong 2016]

Protein in Drosophila melanogaster: CG30491;CG30495 (Q7JUS1), CG2065 (Q7JYX2), CG2070 (Q8MZG9), Dmel\CG3842 (Q9W404) [Belyaeva 2009]
Substrates and products in Drosophila melanogaster: all-trans retinal + NADH + H+ <=> all-trans-retinol + NAD+ (prefers NADP+ and NADPH as cofactors) [Belyaeva 2009]; all-trans retinal + NADPH + H+ <=> all-trans-retinol + NADP+ (prefers NADP+ and NADPH as cofactors) [Belyaeva 2009]; all-trans-3-hydroxyretinal + NADH + H+ -> all-trans-3-hydroxyretinol + NAD+ (catalytic efficiency towards all-trans-3-hydroxyretinal is lower than that towards all-trans retinal, prefers NADP+ and NADPH as cofactors) [Belyaeva 2009]; all-trans-3-hydroxyretinal + NADPH + H+ -> all-trans-3-hydroxyretinol + NADP+ (catalytic efficiency towards all-trans-3-hydroxyretinal is lower than that towards all-trans retinal, prefers NADP+ and NADPH as cofactors) [Belyaeva 2009]
Cofactors in Drosophila melanogaster: NAD+ (prefers NADP+ and NADPH as cofactors) [Belyaeva 2009]; NADH (prefers NADP+ and NADPH as cofactors) [Belyaeva 2009]; NADP+ (prefers NADP+ and NADPH as cofactors) [Belyaeva 2009]; NADPH (prefers NADP+ and NADPH as cofactors) [Belyaeva 2009]
KM in Drosophila melanogaster: CG2070-expessing microsomes do not show saturation with up to 0.008 mM all-trans-3-hydroxyretinaldehyde [Belyaeva 2009]; 0.00027 mM for all-trans-retinal (Km-value is determined for microsomal preparations expressing recombinant Drosophila proteins) [Belyaeva 2009]; 0.0004 mM for all-trans-retinal (Km-value is determined for microsomal preparations expressing recombinant Drosophila proteins) [Belyaeva 2009]; 0.0006 mM for all-trans-retinal (Km-value is determined for microsomal preparations expressing recombinant Drosophila proteins) [Belyaeva 2009]; 0.0007 mM for all-trans-retinal (Km-value is determined for microsomal preparations expressing recombinant Drosophila proteins) [Belyaeva 2009]; 0.0032 mM for all-trans-3-hydroxyretinal (Km-value is determined for microsomal preparations expressing recombinant Drosophila proteins) [Belyaeva 2009]; 0.0041 mM for all-trans-3-hydroxyretinal (Km-value is determined for microsomal preparations expressing recombinant Drosophila proteins) [Belyaeva 2009]; 0.0044 mM for all-trans-3-hydroxyretinal (Km-value is determined for microsomal preparations expressing recombinant Drosophila proteins) [Belyaeva 2009]
Localisation in Drosophila melanogaster: membrane (associated with microsomal membranes) [Belyaeva 2009]
Cloning in Drosophila melanogaster: expression in Sf9 cells [Belyaeva 2009]
Names used in Drosophila melanogaster: CG2065 [Belyaeva 2009]; CG2070 [Belyaeva 2009]; CG30491 [Belyaeva 2009]; CG3842 [Belyaeva 2009]

Protein in Anguilla japonica: studied in [Suzuki 2021]
Cofactors in Anguilla japonica: NADP+ [Suzuki 2021]; NADPH [Suzuki 2021]
Function in Anguilla japonica: evolution (all three proteins (Rdh11/12-like 1-3) include conserved signatures of the SDR family, such as cofactor binding (TGXXXGXG), the catalytic mechanism (YXXXK), and the structural integrity (NVG or NAG) patterns. Japanese eel Rdh11/12-like 1 clusters with piscine Rdh11 and Rdh12, however the cluster is formed outside that of mammalian Rdh11 and Rdh12. In contrast, Rdh11/12-like 2 and Rdh11/12-like 3 form a clade with putative European eel Rdh11s and Rdh12s outside that of mammalian and piscine Rdh11/Rdh12) [Suzuki 2021]; physiological function (Japanese eel retinol dehydrogenases 11/12-like 1-3 (Rdh11/12-like 1-3) are 17-oxosteroid reductases (EC 1.1.1.51) involved in sex steroid synthesis. Catalysis of the conversion of A4 to T and E1 to E2 is performed by recombinant Rdh11/12-like 1) [Suzuki 2021]
Expression in Anguilla japonica: recombinant equine gonadotropins (reFSH and reLH) and 11-oxotestosterone (11KT) have no effects on the expression of rdh11/12-like transcripts in the testis [Suzuki 2021]
Source tissue in Anguilla japonica: brain [Suzuki 2021]; eye [Suzuki 2021]; germ cell [Suzuki 2021]; hypophysis [Suzuki 2021]; Leydig cell [Suzuki 2021]; quantitative RT-PCR expression analysis, expression pattern in different tissues. The pituitary and parts of brain and testis are the predominant sources of rdh11/12-like 1 transcript, while rdh11/12-like 2 mRNA is mostly detected in pituitary, parts of the brain, eye, and testis. Expression of rdh11/12-like 3, on the other hand, is ubiquitous across the tissues analyzed [Suzuki 2021]; Sertoli cell [Suzuki 2021]; testis (Leydig cells, Sertoli cells, and germ cells: rdh11/12-like 1 and rdh11/12-like 3 transcripts are detected in all three fractions with no significant differences in expression level among the different fractions. In contrast, rdh11/12-like 2 mRNA is detected only in the germ cell fraction) [Suzuki 2021]
Cloning in Anguilla japonica: gene rdh11, cloning of Rdh11/12-like 1-3 variants on the basis of template coding region of human rdh11 cDNA, DNA and amino acid determination and analysis, genetic structure, and quantitative RT-PCR expression analysis, sequence comparisons, recombinant expression of Rdh11/12-like 1 in HEK-293T cells resulting in no significant activity in conversion of T to A4 or E2 to E1 compared to the mock control [Suzuki 2021]
Names used in Anguilla japonica: see also EC 1.1.1.51 [Suzuki 2021]; RDH11 [Suzuki 2021]; Rdh11/12-like 1 [Suzuki 2021]; Rdh11/12-like 2 [Suzuki 2021]; Rdh11/12-like 3 [Suzuki 2021]; retinol dehydrogenases 11-like [Suzuki 2021]

Protein in Oryctolagus cuniculus: DHRS4 (Q9GKX2) (gene harbours two initiation sites, one of which encodes a 279 and the other a 260 amino acids protein) [Du 2007]
Natural substrates and products in Oryctolagus cuniculus: all-trans-retinal + NADPH + H+ -> all-tans-retinol + NADP+ [Du 2007]
Cofactors in Oryctolagus cuniculus: NADPH [Du 2007]
Localisation in Oryctolagus cuniculus: cytosol [Du 2007]
Source tissue in Oryctolagus cuniculus: liver [Du 2007]
Subunits in Oryctolagus cuniculus: dimer (2 * 27000, SDS-PAGE, native mass by gel filtration) [Du 2007]; dimer (2 * 27368, MALDI-TOF MS, native mass by gel filtration) [Du 2007]; dimer (2 * 27430, calculated from the deduced amino acid sequence, native mass by gel filtration) [Du 2007]
Molecular weight in Oryctolagus cuniculus: 27000 Da (2 * 27000, SDS-PAGE, native mass by gel filtration) [Du 2007]; 27368 Da (2 * 27368, MALDI-TOF MS, native mass by gel filtration) [Du 2007]; 27430 Da (2 * 27430, calculated from the deduced amino acid sequence, native mass by gel filtration) [Du 2007]; 60000 Da (gel filtration) [Du 2007]
Names used in Oryctolagus cuniculus: all-trans retinal reductase [Du 2007]; NDRD [Du 2007]; peroxisomal NADP(H)-dependent retinol dehydrogenase-reductase [Du 2007]; retinal reductase [Du 2007]; retinol dehydrogenase [NADP+] [Du 2007]

Protein in Danio rerio: studied in [Haller 2010]
Substrates and products in Danio rerio: all-trans-retinal + NADH + H+ -> all-trans-retinol + NAD+ [Haller 2010]; estrone + NADH + H+ -> estradiol + NAD+ (no substrate for wild-type isoforms prRDH1 and prRDH2, but substrate for mutants M146G of prRDH1 and M147G of prRDH2) [Haller 2010]
KM in Danio rerio: 0.0017 mM for all-trans-retinal (mutant M146G, pH 7.3, 37°C) [Haller 2010]; 0.003 mM for all-trans-retinal (mutant M147G, pH 7.3, 37°C) [Haller 2010]; 0.0031 mM for all-trans-retinal (wild-type isoform prRDH1, pH 7.3, 37°C) [Haller 2010]; 0.0044 mM for all-trans-retinal (wild-type isoform prRDH1, pH 7.3, 37°C) [Haller 2010]; 0.0233 mM for estrone (mutant M147G, pH 7.3, 37°C) [Haller 2010]; 0.0307 mM for estrone (mutant M146G, pH 7.3, 37°C) [Haller 2010]
Variants in Danio rerio: M146G (mutation in isoform prRDH1, gain-of-function mutant, enables estrone to bind and be reduced as an additional substrate) [Haller 2010]; M147G (mutation in isoform prRDH2, gain-of-function mutant, enables estrone to bind and be reduced as an additional substrate) [Haller 2010]
Cloning in Danio rerio: expression in HEK-293 cell [Haller 2010]
Names used in Danio rerio: photoreceptor-associated retinol dehydrogenase [Haller 2010]; prRDH [Haller 2010]

Protein in Gallus gallus: A0A3Q3ATC8 [Morshedian 2019]
Natural substrates and products in Gallus gallus: retinol + NADP+ -> retinal + NADPH + H+ [Morshedian 2019]
Cofactors in Gallus gallus: NADP+ [Morshedian 2019]; NADPH [Morshedian 2019]
Function in Gallus gallus: malfunction (isolated retinas from Rgr+/+ and Rgr-/- mice are exposed to continuous light, and cone photoresponses are recorded. Cones in Rgr-/- retinas lose sensitivity at a faster rate than cones in Rgr+/+ retinas) [Morshedian 2019]; physiological function (the retinal RPE G-protein-coupled receptor, RGR opsin, and retinol dehydrogenase-10 (Rdh10) convert all-trans-retinol to 11-cis-retinol during exposure to visible light. RGR opsin is a non-visual opsin in intracellular membranes of RPE and Müller cells. The interaction between RGR and Rdh10 is specific. RGR opsin is a critical component of the Müller-cell visual cycle, and that regeneration of cone visual pigment can be driven by light, role of RGR opsin in the regeneration of cone visual pigment. Cones are responsible for vision in bright light and operate at high rates of opsin photoisomerization. Recovery of cone sensitivity is shown to be limited by chromophore supply. Only 11-cis-retinal (11cRAL) can regenerate bleached opsin. Coupled photoisomerization and oxidoreduction of vitamin A by RGR opsin and Rdh10, overview) [Morshedian 2019]
Localisation in Gallus gallus: microsome [Morshedian 2019]
Source tissue in Gallus gallus: eye [Morshedian 2019]; Mueller cell [Morshedian 2019]; retina [Morshedian 2019]
Temperature optimum in Gallus gallus: 37 °C (in vivo assay at) [Morshedian 2019]
Cloning in Gallus gallus: gene Rdh10, recombinant enzyme expression in HEK-293T cells, coexpression with with bovine RGR [Morshedian 2019]
Names used in Gallus gallus: RDH10 [Morshedian 2019]; retinol dehydrogenase-10 [Morshedian 2019]

Protein in Rattus norvegicus: studied in [Pares 2008, Tsigelny 1996]
Cofactors in Rattus norvegicus: NADP+ [Pares 2008]; NADPH [Pares 2008]; NADP+ (lysine64 is important in the specificity of 11-cis retinol dehydrogenase for NADP+) [Tsigelny 1996]
Crystal structure in Rattus norvegicus: alignment of Streptomyces hydrogenans 20beta-hydroxysteroid dehydrogenase with rat retinol dehydrogenase and cow 11-cis retinol dehydrogenase. Lysine64 of the rat enzyme is important in stabilizing binding of 2'-phosphate on NADP+ in two ways: lysine's positively charged side chain has a coulombic attraction to the 2'-phosphate and partially compensates for the negative charge of aspartic acid-38. Cow 11-cis retinol dehydrogenase has threonine61 at the position homologous to lysine64. Threonine61 does not have a stabilizing coulombic interaction with NADP+, nor can threonine61 counteract the repulsive interaction between NADP+ and aspartic acid37 in 11-cis retinol dehydrogenase [Tsigelny 1996]

Protein in Bos taurus: studied in [Liden 2006]
Cofactors in Bos taurus: NADP+ [Liden 2006]; NADPH [Liden 2006]

Protein in Ambystoma tigrinum: studied in [Ala-Laurila 2006]
Names used in Ambystoma tigrinum: RDH [Ala-Laurila 2006]; Retinol dehydrogenase [Ala-Laurila 2006]

Protein in Mus musculus C57BL/6 x 129/Sv: studied in [Chen 2012, Wang 2012]
Natural substrates and products in Mus musculus C57BL/6 x 129/Sv: all-trans-retinol + NADP+ -> all-trans-retinal + NADPH + H+ [Chen 2012]
Substrates and products in Mus musculus C57BL/6 x 129/Sv: no activity with decanal [Chen 2012]

References:
[Liden 2006] Liden, M.; Eriksson, U. Understanding retinol metabolism: Structure and function of retinol dehydrogenases (2006), J. Biol. Chem., 281, 13001-13004.
[Ala-Laurila 2006] Ala-Laurila, P.; Kolesnikov, A.V.; Crouch, R.K.; Tsina, E.; Shukolyukov, S.A.; Govardovskii, V.I.; Koutalos, Y.; Wiggert, B.; Estevez, M.E.; Cornwall, M.C. Visual cycle: Dependence of retinol production and removal on photoproduct decay and cell morphology (2006), J. Gen. Physiol., 128, 153-169.
[Du 2007] Du, K.; Liu, G.F.; Xie, J.P.; Song, X.H.; Li, R.; Liang, B.; Huang, D.Y. A 27.368 kDa retinal reductase in New Zealand white rabbit liver cytosol encoded by the peroxisomal retinol dehydrogenase-reductase cDNA: purification and characterization of the enzyme (2007), Biochem. Cell Biol., 85, 209-217.
[Belyaeva 2009] Belyaeva, O.V.; Lee, S.A.; Kolupaev, O.V.; Kedishvili, N.Y. Identification and characterization of retinoid-active short-chain dehydrogenases/reductases in Drosophila melanogaster (2009), Biochim. Biophys. Acta, 1790, 1266-1273.
[Pares 2008] Pares, X.; Farres, J.; Kedishvili, N.; Duester, G. Medium- and short-chain dehydrogenase/reductase gene and protein families: Medium-chain and short-chain dehydrogenases/reductases in retinoid metabolism (2008), Cell. Mol. Life Sci., 65, 3936-3949.
[Haller 2010] Haller, F.; Moman, E.; Hartmann, R.W.; Adamski, J.; Mindnich, R. Molecular framework of steroid/retinoid discrimination in 17beta-hydroxysteroid dehydrogenase type 1 and photoreceptor-associated retinol dehydrogenase (2010), J. Mol. Biol., 399, 255-267.
[Tsigelny 1996] Tsigelny, I.; Baker, M.E. Structures important in NAD(P)(H) specificity for mammalian retinol and 11-cis-retinol dehydrogenases (1996), Biochem. Biophys. Res. Commun., 226, 118-127.
[Chen 2012] Chen, C.; Thompson, D.A.; Koutalos, Y. Reduction of all-trans-retinal in vertebrate rod photoreceptors requires the combined action of RDH8 and RDH12 (2012), J. Biol. Chem., 287, 24662-24670.
[Wang 2012] Wang, H.; Cui, X.; Gu, Q.; Chen, Y.; Zhou, J.; Kuang, Y.; Wang, Z.; Xu, X. Retinol dehydrogenase 13 protects the mouse retina from acute light damage (2012), Mol. Vis., 18, 1021-1030.
[Hong 2016] Hong, S.H.; Ngo, H.P.; Nam, H.K.; Kim, K.R.; Kang, L.W.; Oh, D.K. Alternative biotransformation of retinal to retinoic acid or retinol by an aldehyde dehydrogenase from Bacillus cereus (2016), Appl. Environ. Microbiol., 82, 3940-3946.
[Suzuki 2021] Suzuki, H.; Ozaki, Y.; Gen, K.; Kazeto, Y. Japanese eel retinol dehydrogenases 11/12-like are 17-ketosteroid reductases involved in sex steroid synthesis (2021), Gen. Comp. Endocrinol., 305, 113685 .
[Morshedian 2019] Morshedian, A.; Kaylor, J.J.; Ng, S.Y.; Tsan, A.; Frederiksen, R.; Xu, T.; Yuan, L.; Sampath, A.P.; Radu, R.A.; Fain, G.L.; Travis, G.H. Light-driven regeneration of cone visual pigments through a mechanism involving RGR opsin in Mueller glial cells (2019), Neuron, 102, 1172-1183.e5 .